Automatic matches of the figure's words to Homo sapiens gene names (unchecked): SBK1, GLI3, FANCC

Caption: Red arrows indicate the main flow of mass in each system during the 20-hour experimental time period.
Paper: Analysis of the Involvement of Different Ceramide Variants in the Response to Hydroxyurea Stress in Baker's Yeast. Po-Wei Chen, et al. PLoS One. 2016;11(1):e0146839. PMC4718512, F11
Pathway figure: Analysis of the Involvement of Different Ceramide Variants in the Response to Hydroxyurea Stress in Baker's Yeast
